Organism: Bos taurus
Type: enzyme
General function: Energy production and conversion

Associated metabolites:
L-Lactic acid; Pyruvic acid; NAD; NADH

Pathways:
(S)-lactate from pyruvate: step 1/1; Fermentation; Pyruvate fermentation to lactate

Protein: L-lactate dehydrogenase (gene LDHC, UniProt Q2KJG0, BMDBP00577)